aldehydo-D-glucose (Homo sapiens): relations recorded in HumanCyc
These relations were computed from reaction records, so a cited paper may support only one of the underlying steps.

aldehydo-D-glucose is used to produce D-glucopyranose; Fructosyl leucine; Fructosyl valine; fructosylglycine; fructosyllysine(1+).
aldehydo-D-glucose reacts with L-alanine zwitterion; L-asparagine zwitterion; L-glutamine zwitterion; L-leucine zwitterion; L-lysinium(1+); L-valine zwitterion; glycine zwitterion; primary amine.